Regulation network of CYP3A4 phenotype expression adapted from Klein et al
Pharmacogenomics of Cytochrome P450 3A4: Recent Progress Toward the “Missing Heritability” Problem. Kathrin Klein, et al. Front Genet. 2013;4:12. PMC3580761, F2

Regulation network of CYP3A4 phenotype expression adapted from Klein et al. (). The scheme displays the promoter region of CYP3A4 covering constitutive liver enhancer module CLEM4, xenobiotic responsive enhancer module XREM, and the proximal promoter prP. Genes of the constitutive and inducible pathways (Jover et al., ; Burk and Wojnowski, ) drug transporters, inflammatory signaling (Martínez-Jiménez et al., ; Aitken et al., ), possible miRNA interference (Pan et al., ), and of the heme biosynthesis/metabolism pathway as well as potential electron donors are listed. Genes with documented influential polymorphisms on CYP3A4 expression are depicted in red. Abbreviations: ALAS1, δ-aminolevulinate-synthase; ARNT, aryl hydrocarbon receptor nuclear translocator; CAR, constitutive androstane receptor; c/EBP, CCAAT/enhancer binding protein-α; Coup-TFII, COUP transcription factor II; CyB5, cytochrome B5; CYP3A4, cytochrome P450 3A4; FXR, farnesoid X-receptor; GR, glucocorticoid receptor; HMOX, heme-oxygenase; HNF1α, hepatocyte nuclear factor 1 homeobox A; FoxA2 (HNF3β), forkhead box A2; FoxA3 (HNF3Γ), forkhead box A3; HNF4α, hepatocyte nuclear factor 4 α; IL1β, interleukin-1 β; IL1RN, interleukin-1 receptor antagonist; IL6, interleukin-6; IL6R, interleukin-6 receptor; IL6ST, interleukin-6 signal transducer; LRH1, liver receptor homolog 1; LXRα/β, liver X-receptor; MDR, multi-drug resistance protein; NF-κB, nuclear factor-κB subunits; PGRMC, progesterone receptor membrane component; POR, P450 oxidoreductase; PPARα, peroxisome proliferator-activated receptor α; RARα, retinoic acid receptor; RXRα, retinoid X-receptor; PXR, pregnane X-receptor; SHP, short heterodimer partner; SLCO, solute carrier organic anion transporters; USF-1, upstream stimulatory factor 1; VDR, vitamin D receptor.

Text mining of the figure suggests these Homo sapiens genes: SLCO1B1, SLCO1B3, VDR, IL1RN, SLCO2B1, USF1, PPARA, RXRA, RARA, FOXA3, EBP, IL6ST, IL6, IL6R, ARNT, MIR28, POR, ALAS1, HMOX2, PGRMC1, PGRMC2
Text mining of the figure suggests these Mus musculus genes: Vdr, Il1rn, Slco2b1, Usf1, Ppara, Rxra, Rara, Foxa3, Ebp, Il6st, Il6, Arnt, Por, Alas1, Hmox2, Pgrmc1, Pgrmc2
